Kinetic measurements of one enzymatic reaction
Clostridium propionicum: acrylyl-CoA reductase (NADH) (EC 1.3.1.95).
  forward direction; rate law Michaelis-Menten; pH 7.5, 25 °C; concentration(Ferricenium hexafluorophosphate) 0.0002 M, Km(Butanoyl-CoA) 0.0001 ± 1e-05 M, kcat 3.5 s^-1, Vmax 2.333e-05 ± 1.667e-06 katal g^-1, kcat/Km(Butanoyl-CoA) 3.5e+04 M^-1 s^-1, concentration(FAD) 1e-05 M
Homo sapiens: medium-chain-acyl-CoA dehydrogenase (EC 1.3.8.7), ACADM (P11310). Source: Recombinant Human Liver Medium-Chain Acyl-CoA Dehydrogenase: Purification, Charaterization, and Mechanism of Interactions with Functionally Diverse C8-CoA Molecules (PMID 7578106).
  forward direction; tissue liver; recombinant; pH 7.6, 25 °C; kcat 11.5 ± 0.5 s^-1, Km(Butanoyl-CoA) 0.00045 ± 5.78e-05 M, concentration(Ferricenium hexafluorophosphate) 0.00025 to 0.00035 M
Homo sapiens: medium-chain-acyl-CoA dehydrogenase (EC 1.3.8.7), ACADM (P11310). Source: Medium-Long-Chain Chimeric Human Acyl-Coa Dehydrogenase: Medium-Chain Enzyme with the Active Center Base Arrangement of Long-Chain Acyl-CoA Dehydrogenase (PMID 8823175).
  forward direction; recombinant; pH 7.6, 25 °C; Vmax 8.333 s^-1, Vmax/Km(Butanoyl-CoA) 5e+04 M^-1 s^-1, concentration(Ferricenium hexafluorophosphate) 0.0002 M, Km(Butanoyl-CoA) 0.000175 M
  forward direction
Sus scrofa: medium-chain-acyl-CoA dehydrogenase (EC 1.3.8.7), ACADM (P41367). Source: Recombinant Human Liver Medium-Chain Acyl-CoA Dehydrogenase: Purification, Charaterization, and Mechanism of Interactions with Functionally Diverse C8-CoA Molecules (PMID 7578106).
  forward direction; tissue kidney; pH 7.6, 25 °C; concentration(Ferricenium hexafluorophosphate) 0.00025 to 0.00035 M, Km(Butanoyl-CoA) 0.000264 ± 1.38e-05 M, kcat 6.2 ± 0.1 s^-1

Reaction: Butanoyl-CoA + Ferricenium hexafluorophosphate <-> Crotonoyl-CoA + Ferrocene + Hexafluorophosphate (SABIO-RK)